YNCB0012W (SGD:S000006648)
Organism: Saccharomyces cerevisiae S288C
Type: Gene Ontology causal activity model

Annotated activities:
- YNCB0012W acts in translational elongation [PMID 9023104]
- YNCB0012W acts in regulation of translation in response to stress [PMID 27609601]
- YNCB0012W has ribosome binding [PMID 27609601]
- YNCB0012W has translation repressor activity [PMID 27609601]
- YNCB0012W has triplet codon-amino acid adaptor activity [PMID 9023104]
Other statements:
- YNCB0012W (located in cytosol) [PMID 9023104]